# Tumor necrosis factor receptor type 1-associated DEATH domain protein (TRADD, UniProt Q15628)

Organism: Homo sapiens

## Function
The nuclear form acts as a tumor suppressor by preventing ubiquitination and degradation of isoform p19ARF/ARF of CDKN2A by TRIP12: acts by interacting with TRIP12, leading to disrupt interaction between TRIP12 and isoform p19ARF/ARF of CDKN2A (By similarity). Adapter molecule for TNFRSF1A/TNFR1 that specifically associates with the cytoplasmic domain of activated TNFRSF1A/TNFR1 mediating its interaction with FADD. Overexpression of TRADD leads to two major TNF-induced responses, apoptosis and activation of NF-kappa-B.

## Regulation
Tumor necrosis factor activates (+) [Tumor necrosis factor receptor superfamily, member 1A:Tumor necrosis factor receptor superfamily member 1B:FAS-associated death domain protein:Tumor necrosis factor receptor type 1-associated DEATH domain protein:Receptor-interacting serine/threonine-protein kinase 1:TNF receptor-associated factor 6]